EC 1.8.2.5: thiosulfate reductase (cytochrome) (BRENDA)
Reaction: sulfite + hydrogen sulfide + 2 ferricytochrome c3 = thiosulfate + 2 ferrocytochrome c3
Class: Oxidoreductases > Acting on a sulfur group of donors > With a cytochrome as acceptor
MetaCyc pathways: thiosulfate disproportionation II (cytochrome)

Hatchikian, E. Purification and properties of thiosulfate reductase from Desulfovibrio gigas (1975), Arch. Microbiol., 105, 249-256.
Organisms: Megalodesulfovibrio gigas
Natural substrates and products: thiosulfate + 2 ferrocytochrome c3 -> sulfite + hydrogen sulfide + 2 ferricytochrome c3
Substrates and products: enzyme catalyzes the stoichiometric production of hydrogen sulfide and sulfite from thiosulfate. The most efficient coupling is obtained with a system containing cytochromes c3. The enzyme exhibits tetrathionate reductase activity. It does not show sulfite reductase activity; thiosulfate + reduced methyl viologen -> sulfite + hydrogen sulfide + oxidized methyl viologen
Cofactors: cytochrome c3
Inhibitors (-): 4-chloromercuribenzoate (0.02 mM, 100% inhibition. Inhibition can be partially or completely reversed by cysteine); Ag+ (0.01 mM, 90% inhibition); Hg2+ (0.01 mM, 100% inhibition); iodoacetate (0.5 mM, 70% inhibition); N-ethylmaleimide (0.5 mM, 55% inhibition); o-Iodosobenzoate (0.05 mM, 52% inhibition); sulfite (3 mM, 45% inhibition)
KM: 0.5 mM for thiosulfate (37°C, pH 7.6)
Specific activity: 41 µmol/min/mg (37°C, pH 7.6)
Molecular weight: 220000 Da (gel filtration)
pH optimum: 7.4-8
pH range: 8.8 (8% of maximum activity)
Stability: enzyme loses activtiy upon freezing and thawing
Purification: unstable during purification

Haschke, R.; Campbell, L. Thiosulfate reductase of Desulfovibrio vulgaris (1971), J. Bacteriol., 106, 603-607.
Organisms: Desulfovibrio vulgaris
Substrates and products: the enzyme catalyzes the reductive dismutation of thiosulfate to sulfide and sulfite. The outer sulfur atom of thiosulfate is reduced to sulfide and the inner sulfur atom is released as sulfite; thiosulfate + reduced benzyl viologen -> sulfite + hydrogen sulfide + oxidized benzyl viologen (product: about 50% of the rate with methyl viologen); thiosulfate + reduced methyl viologen -> sulfite + hydrogen sulfide + oxidized methyl viologen
Post-translational modification: presence of two half-cystine residues per mole of enzyme
Subunits: monomer (1 * 15500, amino acid analysis)
Molecular weight: 15500 Da; 16300 Da (sedimentation equilibrium centrifugation)
pH optimum: 8-9

Nakatsukasa, W.; Akagi, J. Thiosulfate reductase isolated from Desulfotomaculum nigrificans (1969), J. Bacteriol., 98, 429-433.
Organisms: Desulfotomaculum nigrificans
Substrates and products: with inner- and outer-labeled 35S-thiosulfate, the enzyme reduces only the outer sulfur atom to hydrogen sulfide. No substrates: sulfate, sulfite, tetrathionate, dithionate. No electron donors: reduced nicotinamide adenine dinucleotide, reduced nicotinamide adenine dinucleotide phosphate, reduced glutathione, or cysteine; thiosulfate + reduced methyl viologen -> sulfite + hydrogen sulfide + oxidized methyl viologen
Inhibitors (-): 4-hydroxymercuribenzoate (activity can be restored by cysteine); iodoacetamide; N-ethylmaleimide; sulfite
pH range: 6-8
Storage: -20°C, 33% loss of activity within 2 weeks; -20°C, lyophilized preparation, stable for at least 1 month
Purification: partial

Ishimoto, M.; Koyama, J. Biochemical studies on sulfate-reducing bacteria: VI. separation of hydrogenase and thiosulfate reductase and partial purification of cytochrome and green pigment (1957), J. Biochem., 44, 233-242.
Organisms: uncultured bacterium
Protein: sulfate-reducing bacteria
Substrates and products: thiosulfate + reduced methyl viologen -> sulfite + hydrogen sulfide + oxidized methyl viologen
Cofactors: cytochrome c (presence of a cytochrome that may be an intermediary hydrogen carrier involved in reducing systems for sulfate and other sulfur compounds)

Kurth, J.M.; Brito, J.A.; Reuter, J.; Flegler, A.; Koch, T.; Franke, T.; Klein, E.M.; Rowe, S.F.; Butt, J.N.; Denkmann, K.; Pereira, I.A.; Archer, M.; Dahl, C. Electron accepting units of the diheme cytochrome c TsdA, a bifunctional thiosulfate dehydrogenase/tetrathionate reductase (2016), J. Biol. Chem., 291, 24804-24818.
Organisms: Marichromatium purpuratum, Marichromatium purpuratum 984
Protein: MARPU_02550 (W0DW89) [Marichromatium purpuratum, Marichromatium purpuratum 984]
Crystal structure: three-dimensional structure of the fusion protein with electron-transferring protein TsdB, to 2.75 A resolution. In the oxidized state, the tetraheme cytochrome c contains three hemes with axial His/Met ligation, whereas heme 3 exhibits the His/Cys coordination typical for TsdA active sites. Thiosulfate is covalently bound to Cys330 on heme 3 [Marichromatium purpuratum]
Names used: MARPU_02550 [Marichromatium purpuratum]; TsdA [Marichromatium purpuratum]

Yu, Q.; Sun, W.; Gao, H. Thiosulfate oxidation in sulfur-reducing Shewanella oneidensis and its unexpected influences on the cytochrome c content (2021), Environ. Microbiol., 23, 7056-7072 .
Organisms: Shewanella oneidensis
Names used: PsrA; thiosulfate reductase